Category: Polycystic Kidney - body part
Organism: Homo sapiens
Source: DisGeNet, disease

Members (3):
PKD1, PRKCSH, SEC63